isopimaric acid biosynthesis (MetaCyc pathway; reactions matched in BKMS-react)

- copalyl diphosphate synthase (EC 5.5.1.12); ent-copalyl diphosphate synthase (EC 5.5.1.13) [Arabidopsis thaliana GA1]; syn-copalyl-diphosphate synthase (EC 5.5.1.14): geranylgeranyl diphosphate = (+)-copalyl diphosphate
   note: subsequently R05092; natural substrates
   ids: KEGG R02068,R06298,R06312; MetaCyc 5.5.1.13-RXN,RXN-4861,RXN-8528; BRENDA BR40507,BR44349,BS386478
-  (EC 1.14.13): H+ + (+)-isopimara-7,15-diene + NADPH + dioxygen = isopimara-7,15-dienol + NADP+ + H2O
   note: natural substrates
   ids: MetaCyc RXN-8535
-  (EC 1.14.14): isopimara-7,15-dienol + reduced [NADPH-hemoprotein reductase] + dioxygen = isopimaradiene-diol + oxidized [NADPH-hemoprotein reductase] + H2O
   note: natural substrates, generic, protein
   ids: MetaCyc RXN-8536
- no enzyme assigned: isopimara-7,15-dienal + reduced [NADPH-hemoprotein reductase] + dioxygen = isopimarate + oxidized [NADPH-hemoprotein reductase] + H2O + H+
   note: natural substrates, generic, protein
   ids: MetaCyc RXN-8538
- isopimara-7,15-diene synthase (EC 4.2.3.44): (+)-copalyl diphosphate = isopimara-7,15-diene + diphosphate
   note: natural substrates
   ids: KEGG R09111; MetaCyc RXN-8514; BRENDA BR49051
- no enzyme assigned: isopimaradiene-diol = isopimara-7,15-dienal + H2O
   note: natural substrates
   ids: MetaCyc RXN-8537
Gene names in square brackets are Swiss-Prot proteins with that EC number.